Pathway: protein ubiquitination
Organism: Seriola quinqueradiata (Five-ray yellowtail)

Class: Protein modification

Member: Probable E3 ubiquitin-protein ligase makorin-1, gene mkrn1, UniProt Q8JFF3, EC 2.3.2.27
  S-ubiquitinyl-[E2 ubiquitin-conjugating enzyme]-L-cysteine + [acceptor protein]-L-lysine = [E2 ubiquitin-conjugating enzyme]-L-cysteine + N(6)-ubiquitinyl-[acceptor protein]-L-lysine.
  Function: E3 ubiquitin ligase catalyzing the covalent attachment of ubiquitin moieties onto substrate proteins.
Member: E3 ubiquitin-protein ligase makorin-2, gene mkrn2, UniProt Q9DD48, EC 2.3.2.27
  S-ubiquitinyl-[E2 ubiquitin-conjugating enzyme]-L-cysteine + [acceptor protein]-L-lysine = [E2 ubiquitin-conjugating enzyme]-L-cysteine + N(6)-ubiquitinyl-[acceptor protein]-L-lysine.
  Location: Cytoplasm. Nucleus
